Reaction: cis-(homo)3aconitate (MNXM5673) + H2O (WATER) = (2R,3S)-iso(homo)3citrate (MNXM726967)
Mass and charge balanced.
Compounds:
- cis-(homo)3aconitate (MNXM5673; chebi:72712), C9H9O6, charge -3, SMILES O=C([O-])/C=C(/CCCCC(=O)[O-])C(=O)[O-]
- H2O (WATER; mnx:WATER), H2O, charge 0, SMILES [H]O[H]
- (2R,3S)-iso(homo)3citrate (MNXM726967; chebi:177881), C9H11O7, charge -3, SMILES O=C([O-])CCCC[C@H](C(=O)[O-])[C@@H](O)C(=O)[O-]

The same reaction in each source database:
- KEGG: cis-(Homo)3-aconitate + H2O <=> (-)-threo-Iso(homo)3-citrate
- MetaCyc: cis-trihomoaconitate + H2O => (-)threo-iso(homo)3citrate
- Rhea: cis-(homo)3aconitate + H2O = (2R,3S)-iso(homo)3citrate
- ModelSEED: H2O + cis-(homo)3aconitate = (-)threo-iso(homo)3citrate

Names: (-)-threo-iso(homo)3-citrate hydro-lyase; R217-RXN.c; cis-(homo)3aconitate hydrolase; methanogen homoaconitase
EC numbers: 4.2.1.114 (methanogen homoaconitase)
Source identifiers: KEGG R10396, MetaCyc R217-RXN, Rhea 68420, ModelSEED rxn10469
MetaNetX MNXR150830
